Defective HK1 causes hexokinase deficiency (HK deficiency)

Organism: Homo sapiens
Source: Reactome R-HSA-5619056

Cytosolic hexokinase 1 (HK1), together with isoforms HK2 and 3 and glucokinase (GCK), catalyse the irreversible reaction of alpha-D-glucose (Glc) and ATP to form alpha-D-glucose-6-phosphate (G6P) and ADP, the first step in glycolysis. HK1 is the predominant isoform of the different HKs in tissues that utilise glucose for their physiological function such as brain, lymphocytes, erythrocytes, platelets and fibroblasts. Defects in HK1 can cause hexokinase deficiency (HK deficiency; MIM:235700), a rare, autosomal recessive disease with nonspherocytic hemolytic anemia as the predominant clinical feature (Kanno 2000).
Evidence (PubMed): 10916679

Parent pathway: SLC transporter disorders

Steps:

Reaction 1: Defective HK1 does not phosphorylate Glc to form G6P
Failed reaction: it does not take place, and no products form. Normal inputs: Glc + ATP
Location: cytosol
Defective catalyst: HK1 mutants, lacking its normal glucokinase activity (EC 2.7.1.2)
Cytosolic hexokinase 1 (HK1), together with isoforms HK2 and 3 and glucokinase (GCK), catalyse the irreversible reaction of alpha-D-glucose (Glc) and ATP to form alpha-D-glucose-6-phosphate (G6P) and ADP, the first step in glycolysis. HK1 is the predominant isoform of the different HKs in tissues that utilise glucose for their physiological function such as brain, lymphocytes, erythrocytes, platelets and fibroblasts. Defects in HK1 can cause hexokinase deficiency (HK deficiency; MIM:235700), a rare, autosomal recessive disease with nonspherocytic hemolytic anemia as the predominant clinical feature. Mutations causing HK deficiency are a compound heterozygote (a 96bp deletion and L529S) and T680S (Bianchi & Magnani, van Wijk et al. 2003).
Where:
  Glc = D-glucopyranose
  HK1 mutants = any of HK1 H577_C672del, HK1 L529S, HK1 T680S
  HK1 H577_C672del: with Deletion of residues 577 to 672
Evidence (PubMed): 12393545, 7655856

Members (1): HK1